Organisms with evidence: Pseudomonas putida, Bacillus subtilis, Homo sapiens, Pseudomonas fluorescens
Source: MetaCyc
The source copy stores no step order; order and directions below are inferred from shared metabolites.

Reaction steps:
1. L-histidine => ammonium + urocanate (EC 4.3.1.3)
   enzyme: histidase [Pseudomonas putida], encoded by hutH (P21310); cofactors: 3,5-dihydro-5-methylidene-4H-imidazol-4-one; activated by urocanate (allosteric); inhibited by urocanate (competitive)
   enzyme: histidase [Bacillus subtilis], encoded by hutH (BSU39350); cofactors: 3,5-dihydro-5-methylidene-4H-imidazol-4-one
   enzyme: histidase [Homo sapiens], encoded by HAL (P42357)
2. urocanate + H2O => 4-imidazolone-5-propanoate (EC 4.2.1.49)
   enzyme: urocanase [Bacillus subtilis], encoded by hutU (BSU39360); cofactors: NAD+; activated by pyridoxal 5'-phosphate; inhibited by imidazole propionate (competitive)
   enzyme: urocanase [Pseudomonas putida], encoded by hutU (P25080); cofactors: NAD+; activated by urocanate; inhibited by phenylhydrazine, hydroxylamine, succinate (competitive), fumarate, imidazole propionate, hydrogen cyanide, borohydride
3. 4-imidazolone-5-propanoate + H2O => formyl-L-isoglutamine (spontaneous)
4. formyl-L-isoglutamine + H2O => L-isoglutamine + formate (spontaneous)
5. 4-imidazolone-5-propanoate + oxygen + H2O + a reduced unknown electron carrier => 4-oxoglutaramate + ammonium + formate + an oxidized unknown electron carrier (spontaneous)
   follows step 2
6. 4-oxoglutaramate + H2O => 2-oxoglutarate + ammonium (spontaneous)
7. 4-imidazolone-5-propanoate + oxygen + H2O => hydantoin-5-propanoate + hydrogen peroxide (EC 1.17.3.-)
   enzyme: 4-imidazolone-5-propionate oxidase, gene not recorded; cofactors: FAD; inhibited by hydrogen cyanide, atabrine
   follows step 2
8. 4-imidazolone-5-propanoate + H2O => N-formimino-L-glutamate (EC 3.5.2.7)
   enzyme: imidazolone-5-propionate hydrolase [Bacillus subtilis], encoded by hutI (BSU39370)
   enzyme: imidazole propionase, gene not recorded; inhibited by hydroxylamine, p-chloromercuribenzoate, semicarbazide
   enzyme: imidazolonepropionase [Pseudomonas fluorescens], encoded by hutI (O31200)
   follows step 2

Genes (4): hutH, HAL, hutU, hutI

Pathway name: L-histidine degradation VI

Identifier: HISHP-PWY
Pathway class: L-histidine Degradation
Expected taxonomic range: Mammalia
